RPL18A: pathway-derived functional interactions
Reactome functional interaction network. Organism: Homo sapiens.

RPL18A acts on [catalysis, same complex, shared input] EEF1A1.
RPL18A acts on [catalysis] EIF2S1, EIF2S2, EIF2S3.
RPL18A acts on and is acted on by [catalysis, same complex, shared input] FAU, RPL10, RPL10A, RPL11, RPL12, RPL13, RPL13A, RPL14, RPL15, RPL17, RPL18, RPL19, RPL21, RPL22, RPL23, RPL23A, RPL24, RPL26, RPL27, RPL27A, RPL28, RPL29, RPL3, RPL30, RPL31, RPL32, RPL34, RPL35, RPL35A, RPL36, RPL36A, RPL37, RPL37A, RPL38, RPL39, RPL4, RPL41, RPL5, RPL6, RPL7, RPL7A, RPL8, RPL9, RPLP0, RPLP1, RPLP2, RPS10, RPS11, RPS12, RPS13, RPS14, RPS15, RPS15A, RPS16, RPS17, RPS18, RPS19, RPS2, RPS20, RPS21, RPS23, RPS24, RPS25, RPS26, RPS27, RPS27A, RPS28, RPS29, RPS3, RPS3A, RPS4X, RPS4Y1, RPS5, RPS6, RPS7, RPS8, RPS9, RPSA, UBA52.
RPL18A is acted on by [activation] DNAJC3, GRSF1.
RPL18A is acted on by [catalysis, same complex, shared input] SECISBP2.
RPL18A is acted on by [catalysis] SEC11A, SEC11C, SPCS1, SPCS2, SPCS3.
RPL18A is functionally linked, without direction, to [same complex, shared input] CASC3, DDOST, EEFSEC, EIF4A3, EIF4G1, EIF5B, ETF1, GSPT1, GSPT2, IMPACT, MAGOH, MAGOHB, NCBP1, NCBP2, PABPC1, PPP2CA, PPP2R1A, PPP2R2A, RBM8A, RNPS1, RPN1, RPN2, SEC61B, SEC61G, SMG1, SMG5, SMG6, SMG7, SMG8, SMG9, SRP14, SRP19, SRP54, SRP68, SRP72, SRP9, SRPRA, SRPRB, SSR1, SSR2, SSR3, SSR4, TRAM1, UPF1, UPF2, UPF3A, UPF3B.
RPL18A is functionally linked, without direction, to [same complex] EIF2AK4, GCN1.
RPL18A is functionally linked, without direction, to [shared input] DCP1A, EEF2, EIF1AX, PNRC2.